Pathway figure: Three tooth agenesis-associated signaling pathways
Paper: Genetic analysis: Wnt and other pathways in non-syndromic tooth agenesis. Miao Yu, et al. Oral Dis. ;25(3):646-651. PMC6318069, F1
Automatic matches of the figure's words to Homo sapiens gene names (unchecked): EDAR, EDA, GREM2, LTBP3, EDARADD, TAB2, TRAF6, AXIN2, CTNNB1, APC, MSX1, PAX9

Caption: Three tooth agenesis-associated signaling pathways. Mutated components of these pathways that underlie non-syndromic tooth agenesis in affected human subjects are shown in bolded gene symbols. Genetic interactions between different pathways are briefly discussed in the context. Left panel: the Wnt/β-catenin signaling pathway. Middle panel: the TGF-β/BMP pathway. Right panel: the Eda/Edar/NF-κB pathway. The MSX1 encoded transcriptional repressor is involved in the Wnt (www.genecards.org) as well as the BMP4 pathway.
